Regulon: PdhR regulon
Species: Yersinia pestis KIM
Database: RegPrecise 3
Biological process: Pyruvate metabolism
Effector: Pyruvate
Regulator family: GntR/Others
Regulator locus tag: y0766
Regulog: PdhR - Enterobacteriales
Regulator type: Transcription factor
Regulation mode: repressor
Size: 7 genes in 4 operons
Method: comparative genomics reconstruction; positions are relative to the first gene's start codon

Regulated operons:
Operon hemL
  Site: AAATTTGATGTAACCAGAGTC at -344 (score 3.8)
  hemL (y0799): Glutamate-1-semialdehyde aminotransferase (EC 5.4.3.8)
Operon y1282
  Site: AACATTGGTTTTACCAAATAA at -73 (score 6)
  y1282: stress-induced alternate pyruvate formate-lyase subunit
Operon ndh
  Site: AATTTTGGTATGACCATATGA at -136 (score 6.3)
  ndh (y1777): NADH dehydrogenase
Operon pdhR-aceE-aceF-lpdA
  Site: GAAATTGGTATTACCAATTGA at -70 (score 6.8)
  pdhR (y0766): Transcriptional repressor for pyruvate dehydrogenase complex, GntR family
  aceE (y0767): Pyruvate dehydrogenase E1 component (EC 1.2.4.1)
  aceF (y0768): Dihydrolipoamide acetyltransferase component of pyruvate dehydrogenase complex (EC 2.3.1.12)
  lpdA (y0769): Dihydrolipoamide dehydrogenase of pyruvate dehydrogenase complex (EC 1.8.1.4) @ Dihydrolipoamide dehydrogenase (EC 1.8.1.4)
